# DS-7423
Type: synthetic organic

Targets:
mechanistic target of rapamycin kinase [MTOR] (inhibitor, inhibition; pIC50 7.4; human; PMID 24504419)
phosphatidylinositol-4,5-bisphosphate 3-kinase catalytic subunit alpha [PIK3CA] (inhibitor, inhibition; pIC50 7.8; human; PMID 24504419)
phosphatidylinositol-4,5-bisphosphate 3-kinase catalytic subunit beta [PIK3CB] (inhibitor, inhibition; pIC50 5.9; human; PMID 24504419)
phosphatidylinositol-4,5-bisphosphate 3-kinase catalytic subunit delta [PIK3CD] (inhibitor, inhibition; pIC50 6.6; human; PMID 24504419)
phosphatidylinositol-4,5-bisphosphate 3-kinase catalytic subunit gamma [PIK3CG] (inhibitor, inhibition; pIC50 6.6; human; PMID 24504419)